ROS Detoxification in an organism that the file does not name
Subsystem of OptFlux repository model iSR432, a genome-scale metabolic model of an organism that the file does not name. It holds 1 reaction.

1. superoxidedismutase, EC 1.15.1.1
   2 H+ + 2 Superoxide anion -> Hydrogen peroxide + O2  (cytosol)